Reaction: L-alanine (MNXM1105732) + 4,5-dioxopentanoate (MNXM4353) = pyruvate (MNXM23) + 5-aminolevulinate (MNXM405)
Mass and charge balanced.

The same reaction in each source database:
- KEGG: 5-Aminolevulinate + Pyruvate <=> 4,5-Dioxopentanoate + L-Alanine
- MetaCyc: pyruvate + 5-aminolevulinate <=> L-alanine + 4,5-dioxopentanoate
- Rhea: 5-aminolevulinate + pyruvate = 4,5-dioxopentanoate + L-alanine
- ModelSEED: Pyruvate + 5-Aminolevulinate = L-Alanine + 4,5-Dioxopentanoate

Names: 5-aminolevulinate:pyruvate aminotransferase; 5-Aminolevulinate:pyruvate aminotransferase; 4,5-dioxovalerate aminotransferase; 4,5-dioxovaleric acid aminotransferase; 4,5-dioxovaleric acid transaminase; 4,5-dioxovaleric transaminase; 5-aminolevulinic acid transaminase; DOVA transaminase; L-alanine-4,5-dioxovalerate aminotransferase; L-alanine:4,5-dioxovaleric acid transaminase; L-alanine:dioxovalerate transaminase; R02271; alanine-dioxovalerate aminotransferase; alanine-gamma,delta-dioxovalerate aminotransferase; alanine:4,5-dioxovalerate aminotransferase; aminolevulinate aminotransferase, gamma,delta-dioxovalerate aminotransferase; aminolevulinate transaminase; aminolevulinic acid transaminase; dioxovalerate transaminase; gamma,delta-dioxovaleric acid transaminase
EC numbers: 2.6.1.43 (aminolevulinate transaminase)
Source identifiers: KEGG R02271, MetaCyc AMINOLEVULINATE-AMINOTRANSFERASE-RXN, Rhea 12480, ModelSEED rxn01628
MetaNetX MNXR107421
